Reaction: ATP + NH4+ + Deamino-NAD+ <-> NAD+ + H+ + Diphosphate + AMP (SABIO-RK)

Bacillus subtilis: NAD+ synthase (EC 6.3.1.5), nadE (P08164). Source: The outB gene of Bacillus subtilis codes for NAD synthetase (PMID 7890752).
  - NH4+ + Deamino-NAD+ + ATP => AMP + Diphosphate + NAD+ + H+; recombinant; pH 8.5, 37 °C; Km(NH4+) 0.00062 M, concentration(ATP) 5e-05 to 0.004 M, concentration(NH4+) 5e-05 to 0.01 M, Km(Deamino-NAD+) 0.00028 M, concentration(unknown compound) 0.001 mg/ml, concentration(Deamino-NAD+) 5e-05 to 0.004 M, specific enz. activity 0.0009667 mol s^-1 g^-1, Km(ATP) 0.00021 M
  - ATP + NH4+ + Deamino-NAD+ => AMP + Diphosphate + NAD+ + H+; specific enz. activity 4.667e-06 mol s^-1 g^-1, concentration(Deamino-NAD+) 5e-05 to 0.004 M, Km(Deamino-NAD+) 0.00031 M, concentration(NH4+) 0.01 M, concentration(ATP) 5e-05 to 0.004 M, concentration(Enzyme) 0.01 to 0.02 mg/ml, Km(ATP) 0.00027 M
Homo sapiens: NAD+ synthase (glutamine-hydrolysing) (EC 6.3.5.1). Source: Molecular identification of human glutamine- and ammonia-dependent NAD synthetases. Carbon-nitrogen hydrolase domain confers glutamine dependency (PMID 12547821).
  - NH4+ + Deamino-NAD+ + ATP => Diphosphate + NAD+ + H+ + AMP; tissue LN229 cell; rate law Michaelis-Menten; recombinant; 37 °C; concentration(NH4+) 1e-05 to 0.0002 M, Vmax 2.283e-05 ± 8.667e-06 mol s^-1 g^-1, Km(NH4+) 3.4e-05 ± 1e-05 M, concentration(ATP) 0.002 M, concentration(Deamino-NAD+) 0.001 M
Homo sapiens: NAD+ synthase (glutamine-hydrolysing) (EC 6.3.5.1), NADSYN1 (Q6IA69). Source: Molecular identification of human glutamine- and ammonia-dependent NAD synthetases. Carbon-nitrogen hydrolase domain confers glutamine dependency (PMID 12547821).
  - Deamino-NAD+ + ATP + NH4+ => AMP + NAD+ + Diphosphate + H+; tissue fetal brain; rate law Michaelis-Menten; recombinant; 37 °C; concentration(Deamino-NAD+) 0.001 M, Km(NH4+) 0.0131 ± 0.0012 M, concentration(ATP) 0.002 M, concentration(NH4+) 0.0015 to 0.03 M, Vmax 1.733e-05 ± 3e-06 mol s^-1 g^-1
  - ATP + Deamino-NAD+ + NH4+ => Diphosphate + H+ + NAD+ + AMP; tissue fetal brain; concentration(Deamino-NAD+) 0.0001 to 0.002 M, Vmax 9e-06 ± 1.667e-06 mol s^-1 g^-1, concentration(ATP) 0.002 M, Km(Deamino-NAD+) 0.0002 ± 4e-05 M
  - NH4+ + Deamino-NAD+ + ATP => NAD+ + Diphosphate + H+ + AMP; tissue fetal brain; Km(ATP) 0.00012 ± 9e-05 M, concentration(Deamino-NAD+) 0.001 M, Vmax 8.833e-06 ± 1.667e-06 mol s^-1 g^-1, concentration(ATP) 5e-05 to 0.001 M
  - NH4+ + ATP + Deamino-NAD+ => NAD+ + Diphosphate + AMP + H+; tissue fetal brain; Km(NH4+) 0.0239 ± 0.0067 M, concentration(Deamino-NAD+) 0.001 M, concentration(ATP) 0.002 M, Vmax 1.633e-05 ± 3.833e-06 mol s^-1 g^-1, concentration(NH4+) 0.0015 to 0.03 M